# npc2, Niemann-Pick disease, type C2 (Danio rerio)

Lipid-related gene in the LIPID MAPS Proteome Database (LMP011526). Gene ID 282673. UniProt Q9DGJ3.

Synonyms: cb292; sb:cb292
Alternate names: epididymal secretory protein E1; 16.5 kDa secretory protein; niemann Pick type C2 protein homolog
Function: Intracellular cholesterol transporter which acts in concert with NPC1 and plays an important role in the egress of cholesterol from the endosomal/lysosomal compartment. {ECO:0000250}.
Similarity: Belongs to the NPC2 family. {ECO:0000305}.
Subcellular Location: Secreted. Endoplasmic reticulum {ECO:0000250}.
Subunit: Interacts with NUS1/NgBR, the interaction stabilizes NCP2 and regulates cholesterol trafficking. Interacts with DHDDS (By similarity). {ECO:0000250}.
KEGG pathways: Lysosome
GO process: cholesterol metabolic process (IEA)
GO component: endoplasmic reticulum (IEA); extracellular region (IEA)
Domains: Immunoglobulin E-set; MD-2-related lipid-recognition domain